Curated chemical-gene interactions, Comparative Toxicogenomics Database
Organism: organism not stated

The compound affects the susceptibility to protein:
- CCK (PMID 20699090)

Interactions in context:
- [[Fibric Acids results in increased expression of LPL] co-treated with [Fibric Acids results in decreased expression of APOC3]] results in decreased abundance of the compound (PMID 11123853)
- DGAT2 protein results in increased chemical synthesis of the compound (PMID 25164810)
- GPAM protein results in increased chemical synthesis of the compound (PMID 19053045)
- PER1 protein promotes the reaction [Ethanol results in increased abundance of the compound] (PMID 24144995)
- PPARA protein results in decreased abundance of the compound (PMID 16168052)

Compound: Triglycerides (MeSH D014280)
